Reaction: H2O + Dabcyl-GAEEWSLAIE-Edans <-> SLAIE-Edans + Dabcyl-GAEEW (SABIO-RK)

Chikungunya virus: togavirin (EC 3.4.21.90), Q8JUX5. Source: Kinetic characterization of trans-proteolytic activity of Chikungunya virus capsid protease and development of a FRET-based HTS assay (PMID 26439734).
  - Dabcyl-GAEEWSLAIE-Edans + H2O => Dabcyl-GAEEW + SLAIE-Edans
  values for mutant CVCP (aa 106-259) C-terminal truncated, pH 7.0, 25.0 °C: Km(Dabcyl-GAEEWSLAIE-Edans) 1.26e-06 M, kcat/Km(Dabcyl-GAEEWSLAIE-Edans) 1110 M^-1 s^-1